Reaction class: C1b-C2a:C5a-*:C1b-C2a; C1b-C2a:C6a-*:C1b-C2a
KEGG reaction class RC02650 (atom-type changes at the reaction centre, the different atoms and the matched atoms)

[Substrate-product pairs]
2-Oxoglutarate / Ethylene

[Reactions]
2-Oxoglutarate + Oxygen <=> Ethylene + 3 CO2 + H2O (R09784)
